Cadmium Chloride
Mamestra brassicae, Comparative Toxicogenomics Database, MeSH D019256

Cadmium Chloride results in increased expression of mRNA:
- HSP70 (PMID 17630658)
